SYNDIG1 (transmembrane protein 90B)
Signalling relations curated in SPIKE. Organism: Homo sapiens.

Interacts with: PFDN1 (Y2H) [PMID 16169070]